# Anaerobic dimethyl sulfoxide reductase chain B (dmsB, b0895, UniProt P18776); also called DMSO reductase iron-sulfur subunit

Organism: Escherichia coli K-12 MG1655
General function: Involved in electron carrier activity
Specific function: Electron transfer subunit of the terminal reductase during anaerobic growth on various sulfoxide and N-oxide compounds

## Reactions
Menaquinol 8 + Dimethyl sulfoxide + 2 Hydrogen ion + 2 Electron => menaquinone-8 + Dimethyl sulfide + Water + 2 Hydrogen ion
Dimethyl sulfoxide + Menaquinol 8 => Dimethyl sulfide + Water + Menaquinone 8

## Metabolites
2-Demethylmenaquinol 8; 2-Demethylmenaquinone 8; Dimethyl sulfide; Dimethyl sulfoxide; Hydrogen ion; Menaquinol 6; Menaquinol 8; Menaquinone; Trimethylamine; Trimethylamine N-Oxide; Water

## Gene Ontology
Function: binding; electron carrier activity; iron-sulfur cluster binding; metal cluster binding

## References
PMID 3062312, PMID 9278503, PMID 2174699, PMID 16738553, PMID 8905232, PMID 1653010